# naproxen
Type: chemical
Organism: Homo sapiens
Identifier: CHEBI:7476

Targets:
naproxen (chemical) down-regulates the activity of PTGS1 by chemical inhibition. PMID 9057869
naproxen (chemical) down-regulates the activity of PTGS2 by chemical inhibition. PMID 9057869